Reactions and enzymes of one metabolic pathway
- acyl-lipid omega-3 desaturase (cytochrome b5) (EC 1.14.19.25) [Arabidopsis thaliana FAD3]: [glycerolipid]-arachidonate + dioxygen + ferrocytochrome b5 + H+ = [glycerolipid]-(5Z,8Z,11Z,14Z,17Z)-icosapentaenoate + H2O + ferricytochrome b5
   note: natural substrates, protein
   ids: MetaCyc RXN-12755
Gene names in square brackets are Swiss-Prot proteins with that EC number.

Pathway: icosapentaenoate biosynthesis VI (fungi) (MetaCyc pathway; reactions matched in BKMS-react)